troxerutin
Mus musculus, Comparative Toxicogenomics Database, MeSH C005865

Interactions in context:
- troxerutin inhibits the reaction [[Fructose co-treated with Dietary Fats] results in increased expression of APAF1 mRNA] (PMID 28916335)
- epoxomicin inhibits the reaction [troxerutin inhibits the reaction [2,2',4,4'-tetrabromodiphenyl ether results in increased phosphorylation of ATF4 protein]] (PMID 25639565)
- troxerutin inhibits the reaction [2,2',4,4'-tetrabromodiphenyl ether results in increased expression of ATF4 protein] (PMID 25639565)
- troxerutin inhibits the reaction [[Fructose co-treated with Dietary Fats] results in decreased expression of ATP2A2 mRNA] (PMID 28916335)
- epoxomicin inhibits the reaction [troxerutin inhibits the reaction [2,2',4,4'-tetrabromodiphenyl ether results in increased expression of BAX protein]] (PMID 25639565)
- troxerutin inhibits the reaction [2,2',4,4'-tetrabromodiphenyl ether results in increased expression of BAX protein] (PMID 25639565)
- troxerutin inhibits the reaction [[Fructose co-treated with Dietary Fats] results in increased expression of BAX mRNA] (PMID 28916335)
- troxerutin inhibits the reaction [[Fructose co-treated with Dietary Fats] results in increased expression of BAX protein] (PMID 28916335)
- epoxomicin inhibits the reaction [troxerutin inhibits the reaction [2,2',4,4'-tetrabromodiphenyl ether results in decreased expression of BCL2 protein]] (PMID 25639565)
- troxerutin inhibits the reaction [2,2',4,4'-tetrabromodiphenyl ether results in decreased expression of BCL2 protein] (PMID 25639565)
- troxerutin inhibits the reaction [[Fructose co-treated with Dietary Fats] results in decreased expression of BCL2 mRNA] (PMID 28916335)
- troxerutin inhibits the reaction [[Fructose co-treated with Dietary Fats] results in decreased expression of BCL2 protein] (PMID 28916335)
- epoxomicin inhibits the reaction [troxerutin inhibits the reaction [2,2',4,4'-tetrabromodiphenyl ether results in increased cleavage of and results in increased activity of CASP3 protein]] (PMID 25639565)
- troxerutin inhibits the reaction [2,2',4,4'-tetrabromodiphenyl ether results in increased cleavage of and results in increased activity of CASP3 protein] (PMID 25639565)
- troxerutin inhibits the reaction [[Fructose co-treated with Dietary Fats] results in increased expression of CASP3 mRNA] (PMID 28916335)
- troxerutin inhibits the reaction [[Fructose co-treated with Dietary Fats] results in increased expression of CASP3 protein] (PMID 28916335)
- troxerutin inhibits the reaction [[Fructose co-treated with Dietary Fats] results in increased expression of CASP9 mRNA] (PMID 28916335)
- troxerutin inhibits the reaction [[Fructose co-treated with Dietary Fats] results in increased expression of CASP9 protein] (PMID 28916335)
- troxerutin inhibits the reaction [[Fructose co-treated with Dietary Fats] results in decreased activity of CAT protein] (PMID 28916335)
- troxerutin inhibits the reaction [2,2',4,4'-tetrabromodiphenyl ether results in increased expression of DDIT3 protein] (PMID 25639565)
- epoxomicin inhibits the reaction [troxerutin inhibits the reaction [2,2',4,4'-tetrabromodiphenyl ether results in increased phosphorylation of EIF2AK3 protein]] (PMID 25639565)
- troxerutin inhibits the reaction [2,2',4,4'-tetrabromodiphenyl ether results in increased phosphorylation of EIF2AK3 protein] (PMID 25639565)
- epoxomicin inhibits the reaction [troxerutin inhibits the reaction [2,2',4,4'-tetrabromodiphenyl ether results in increased phosphorylation of EIF2S1 protein]] (PMID 25639565)
- troxerutin inhibits the reaction [2,2',4,4'-tetrabromodiphenyl ether results in increased phosphorylation of EIF2S1 protein] (PMID 25639565)
- epoxomicin inhibits the reaction [troxerutin inhibits the reaction [2,2',4,4'-tetrabromodiphenyl ether results in increased phosphorylation of ERN1 protein]] (PMID 25639565)
- troxerutin inhibits the reaction [2,2',4,4'-tetrabromodiphenyl ether results in increased phosphorylation of ERN1 protein] (PMID 25639565)
- troxerutin inhibits the reaction [2,2',4,4'-tetrabromodiphenyl ether results in increased expression of MAP3K5 protein] (PMID 25639565)
- troxerutin inhibits the reaction [2,2',4,4'-tetrabromodiphenyl ether results in increased expression of PPP1R15A protein] (PMID 25639565)
- troxerutin inhibits the reaction [2,2',4,4'-tetrabromodiphenyl ether results in increased expression of PSMA6 mRNA] (PMID 25639565)
- troxerutin inhibits the reaction [2,2',4,4'-tetrabromodiphenyl ether results in increased expression of PSMB5 mRNA] (PMID 25639565)
- troxerutin inhibits the reaction [2,2',4,4'-tetrabromodiphenyl ether results in increased expression of PSMB6 mRNA] (PMID 25639565)
- troxerutin inhibits the reaction [2,2',4,4'-tetrabromodiphenyl ether results in increased expression of PSMB7 mRNA] (PMID 25639565)
- troxerutin inhibits the reaction [2,2',4,4'-tetrabromodiphenyl ether results in increased expression of PSMC5 mRNA] (PMID 25639565)
- troxerutin inhibits the reaction [2,2',4,4'-tetrabromodiphenyl ether results in increased expression of PSMD11 mRNA] (PMID 25639565)
- troxerutin inhibits the reaction [[Fructose co-treated with Dietary Fats] results in decreased expression of SLC8A1 mRNA] (PMID 28916335)
- troxerutin inhibits the reaction [2,2',4,4'-tetrabromodiphenyl ether results in increased expression of TRAF2 protein] (PMID 25639565)

Effects on cell and tissue processes:
- epoxomicin inhibits the reaction [troxerutin inhibits the reaction [2,2',4,4'-tetrabromodiphenyl ether results in increased apoptotic process]], in Liver (PMID 25639565)
- troxerutin inhibits the reaction [2,2',4,4'-tetrabromodiphenyl ether results in increased apoptotic process], in Liver, Hepatocytes (PMID 25639565)
- troxerutin inhibits the reaction [[Fructose co-treated with Dietary Fats] affects calcium ion homeostasis], in Heart, Mitochondria (PMID 28916335)
- troxerutin inhibits the reaction [2,2',4,4'-tetrabromodiphenyl ether results in decreased glutathione biosynthetic process], in Liver (PMID 25639565)
- troxerutin inhibits the reaction [[Fructose co-treated with Dietary Fats] results in decreased glutathione biosynthetic process], in Heart, Mitochondria (PMID 28916335)
- troxerutin inhibits the reaction [[Fructose co-treated with Dietary Fats] results in decreased glutathione peroxidase activity], in Heart, Mitochondria (PMID 28916335)
- troxerutin inhibits the reaction [2,2',4,4'-tetrabromodiphenyl ether results in increased lipid catabolic process], in Liver (PMID 25639565)
- troxerutin inhibits the reaction [[Fructose co-treated with Dietary Fats] results in increased lipid catabolic process], in Myocardium (PMID 28916335)
- troxerutin inhibits the reaction [[Fructose co-treated with Dietary Fats] results in increased lipid catabolic process], in Heart, Mitochondria (PMID 28916335)
- troxerutin inhibits the reaction [[Fructose co-treated with Dietary Fats] results in decreased mitochondrion organization], in Heart, Mitochondria (PMID 28916335)
- troxerutin inhibits the reaction [2,2',4,4'-tetrabromodiphenyl ether results in increased protein ubiquitination], in Liver (PMID 25639565)
- troxerutin inhibits the reaction [[Fructose co-treated with Dietary Fats] results in increased reactive oxygen species biosynthetic process], in Heart, Mitochondria (PMID 28916335)
- troxerutin inhibits the reaction [2,2',4,4'-tetrabromodiphenyl ether results in increased reactive oxygen species metabolic process], in Liver (PMID 25639565)
- troxerutin inhibits the reaction [[Fructose co-treated with Dietary Fats] results in increased release of cytochrome c from mitochondria], in Heart, Mitochondria (PMID 28916335)
- troxerutin inhibits the reaction [[Fructose co-treated with Dietary Fats] results in decreased superoxide dismutase activity], in Heart, Mitochondria (PMID 28916335)
